# Progesterone signalling
Organism: Homo sapiens
Source: CellChatDB v2

Ligand -> receptor pairs (+ joins subunits):
1. Progesterone (made or released through HSD3B1) -> CATSPER1+CATSPERB (non-protein signaling)
2. Progesterone (made or released through HSD3B1) -> CATSPER1+CATSPERD (non-protein signaling)
3. Progesterone (made or released through HSD3B1) -> CATSPER2+CATSPERB (non-protein signaling)
4. Progesterone (made or released through HSD3B1) -> CATSPER2+CATSPERD (non-protein signaling)
5. Progesterone (made or released through HSD3B1) -> CATSPER3+CATSPERB (non-protein signaling)
6. Progesterone (made or released through HSD3B1) -> CATSPER3+CATSPERD (non-protein signaling)
7. Progesterone (made or released through HSD3B1) -> CATSPER4+CATSPERB (non-protein signaling)
8. Progesterone (made or released through HSD3B1) -> CATSPER4+CATSPERD (non-protein signaling)

Ligand-side genes: HSD3B1 (3 beta-hydroxysteroid dehydrogenase/Delta 5-->4-isomerase type 1)
Receptor genes: CATSPER1 (Cation channel sperm-associated protein 1); CATSPER2 (Cation channel sperm-associated protein 2); CATSPER3 (Cation channel sperm-associated protein 3); CATSPER4 (Cation channel sperm-associated protein 4); CATSPERB (Cation channel sperm-associated auxiliary subunit beta); CATSPERD (Cation channel sperm-associated auxiliary subunit delta)